Organism: Homo sapiens
Source: CORUM
Purification: affinity chromatography technology
Reference: PMID 15590642

Subunits (3):
- VEGFA (vascular endothelial growth factor A): Vascular endothelial growth factor A, long form
- ITGB1 (integrin subunit beta 1): Integrin beta-1
- ITGA9 (integrin subunit alpha 9): Integrin alpha-9

Complex: ITGA9-ITGB1-VEGFA complex
Alpha9-beta1 integrin binds the VEGF121 isoform of VEGF-A.
Synonyms: integrin complex
Functions: angiogenesis
